Pathway figure: Synthesis of the 1,2,4-triazole series (14) in an analogous fashion was unsuccessful in which the side chain nucleophilic addition to the corresponding methyl ester failed to afford product
Paper: Optimization of the Central Heterocycle of α-Ketoheterocycle Inhibitors of Fatty Acid Amide Hydrolase. Joie Garfunkle, et al. J Med Chem. ;51(15):4392-4403. PMC2556205, SF2

Caption: Synthesis of the 1,2,4-triazole series (14) in an analogous fashion was unsuccessful in which the side chain nucleophilic addition to the corresponding methyl ester failed to afford product. Therefore, an alternative approach was utilized to obtain the desired 1,2,4-triazoles (). 7-Phenylheptanal was converted to the silyl-protected cyanohydrin upon treatment with potassium cyanide, TBSCl, and catalytic ZnI2. The corresponding amidrazone was formed by in situ generation of sodium hydrazine followed by dropwise addition of the cyanohydrin, which was treated with an aryl(R) acid chloride. Surprisingly, the cyclization afforded mainly the 1,3,4-oxadiazole product along with a small amount of the desired 1,2,4-triazole product. Although this offered an additional route to the 1,3,4-oxadiazoles, it required modification for 1,2,4-triazole formation. The alternative was a two-step condensation and oxidation pathway via reaction of the amidrazone with aryl(R) aldehydes to give a stable imine, which undergoes oxidative cyclization to the triazole upon treatment with DDQ. The desired 1,2,4-triazoles 14 were obtained after TBS deprotection (Bu4NF) and oxidation of the liberated alcohol with Dess–Martin periodinane ().
